Phosphatidylethanolamine biosynthesis in Mycobacterium tuberculosis (strain ATCC 25618 / H37Rv)

Class: Phospholipid metabolism

Sub-pathway: phosphatidylethanolamine from CDP-diacylglycerol
Step 2 of 2: Phosphatidylserine decarboxylase proenzyme, gene psd (Rv0437c), UniProt P9WHQ5, EC 4.1.1.65
  a 1,2-diacyl-sn-glycero-3-phospho-L-serine + H(+) = a 1,2-diacyl-sn-glycero-3-phosphoethanolamine + CO2 [RHEA:20828]
  Cofactors: pyruvate
  Location: Cell membrane; Peripheral membrane protein
  Evidence for the pathway: by sequence model
